Pathway figure: Energetic coupling model of CFTR gating and the structure of Vx-770
Paper: Vx-770 potentiates CFTR function by promoting decoupling between the gating cycle and ATP hydrolysis cycle. Kang-Yang Jih, et al. Proc Natl Acad Sci U S A. 2013 Mar 12;110(11):4404-4409. PMC3600496, F1

Caption: Energetic coupling model of CFTR gating and the structure of Vx-770. (A) Energetic coupling model for CFTR gating (modified from ref. ). The red box marks the reentry pathway. The rate of C2 → C1 transition is extremely slow for WT-CFTR, therefore in the continuous presence of ATP, the channel rarely visits the C1 state. C1, C2, C2 ATP, and C2 ATP dimerized (C2 AD) represent closed states and O1, O2, and O2 ATP represent open states with different NBD configurations as illustrated in the cartoon. Semiquantitative analysis suggested that the O1 state is extremely stable (see ref. for detail). As a result, for WT-CFTR, closure of most opening events is the consequence of ATP hydrolysis, which effectively creates a shortcut for the channel to escape from the otherwise very stable O1 state. (B) Chemical structure of Vx-770. A was modified from figure 6 in ref. .
